protein trunk
KEGG ortholog K20226
Symbol: TRK

[Pathways]
  MAPK signaling pathway - fly (map04013)

[Genes in model organisms]
  Drosophila melanogaster (fruit fly): trk

[Cross-references]
  GO: 0005122

[References]
  Casanova J et al. Similarities between trunk and spatzle, putative extracellular ligands specifying body pattern in Drosophila. Genes Dev 9:2539-44 (1995) PMID:7590233
